MNXR94937: 3 Nitrotyramine oxygen oxidoreductase deaminating flavin containing periplasm

Reaction: NH4(+) + H2O2 + 4-hydroxy-3-nitrophenylacetaldehyde = O2 + 3-nitrotyramine + H2O
Mass and charge balanced.
Compounds:
- NH4(+) (MNXM729302; chebi:28938), H4N, charge 1, SMILES [H][N+]([H])([H])[H]
- H2O2 (MNXM732620; chebi:16240), H2O2, charge 0, SMILES [H]OO[H]
- 4-hydroxy-3-nitrophenylacetaldehyde (MNXM97102; chebi:71287), C8H6NO4, charge -1, SMILES O=CCC1=CC=C([O-])C([N+](=O)[O-])=C1
- O2 (MNXM735438; chebi:15379), O2, charge 0, SMILES O=O
- 3-nitrotyramine (MNXM97190; chebi:71286), C8H10N2O3, charge 0, SMILES [NH3+]CCC1=CC=C([O-])C([N+](=O)[O-])=C1
- H2O (WATER; mnx:WATER), H2O, charge 0, SMILES [H]O[H]
EC numbers: 1.4.3.21 (primary-amine oxidase)

The same reaction in each source database:
- BiGG 3NTYROXDApp (3 Nitrotyramine oxygen oxidoreductase deaminating flavin containing periplasm): Hydrogen peroxide + Ammonium + 4 Hydroxy 3 Nitro Phenylacetaldehyde C8H11NO = H2O H2O + O2 O2 + 3 Nitrotyramine C8H15N2
- Rhea 35107: 3-nitrotyramine + O2 + H2O = 4-hydroxy-3-nitrophenylacetaldehyde + H2O2 + NH4(+)
